PDC1 (SGD:S000004034)
Organism: Saccharomyces cerevisiae S288C
Type: Gene Ontology causal activity model

Annotated activities:
- PDC1 has branched-chain-2-oxoacid decarboxylase activity [mutant phenotype: PMID 9546164]
- PDC1 acts in L-tryptophan catabolic process [genetic interaction: PMID 12499363]
- PDC1 acts in L-phenylalanine catabolic process [genetic interaction: PMID 12499363]
- PDC1 acts in obsolete aromatic amino acid family catabolic process to alcohol via Ehrlich pathway [genetic interaction: PMID 12499363]
- PDC1 acts in pyruvate fermentation to ethanol [direct assay: PMID 2404950]
- PDC1 has pyruvate decarboxylase activity [direct assay: PMID 2404950]
Other statements:
- PDC1 (located in cytoplasm) [high throughput direct assay: PMID 14562095]
- PDC1 (located in cytosol) [direct assay: PMID 2665820]
- PDC1 (located in nucleus) [high throughput direct assay: PMID 14562095]